gbx1 (ZFIN:ZDB-GENE-020117-2)
Organism: Danio rerio
Type: Gene Ontology causal activity model

Annotated activities:
- gbx1 acts causally upstream of or within regulation of canonical Wnt signaling pathway (part of neural plate anterior/posterior regionalization) [genetic interaction: PMID 19341460]
- gbx1 acts causally upstream of or within midbrain-hindbrain boundary morphogenesis [mutant phenotype: PMID 19341460]
- gbx1 acts causally upstream of or within cerebellum development [genetic interaction: PMID 24183937]